germanicol synthase
KEGG ortholog K15818
Symbol: M1
EC: 5.4.99.34

## Reactions catalysed
(S)-2,3-Epoxysqualene <=> Germanicol (R09710)

## Pathways
Sesquiterpenoid and triterpenoid biosynthesis (map00909)

## Functional classification
Enzymes > 5. Isomerases > 5.4  Intramolecular transferases > 5.4.99  Transferring other groups > 5.4.99.34  germanicol synthase

## References
Basyuni M et al. Triterpene synthases from the Okinawan mangrove tribe, Rhizophoraceae. FEBS J 274:5028-42 (2007) doi:10.1111/j.1742-4658.2007.06025.x
